Mevalonic Acid
Rattus norvegicus, Comparative Toxicogenomics Database, MeSH D008798

Mevalonic Acid results in decreased expression of mRNA:
- Fdps (PMID 3670308)

Mevalonic Acid results in increased activity of protein:
- Pcyt1a (PMID 12056585)

Mevalonic Acid results in increased expression of mRNA:
- Pcyt1a (PMID 12056585)

Interactions in context:
- Mevalonic Acid inhibits the reaction [Atorvastatin results in increased expression of ACACB mRNA] (PMID 12056585)
- Mevalonic Acid inhibits the reaction [Simvastatin results in increased expression of ACAN mRNA] (PMID 18628692)
- Mevalonic Acid inhibits the reaction [Simvastatin inhibits the reaction [AGT protein results in increased phosphorylation of PXN protein]] (PMID 22306966)
- Mevalonic Acid inhibits the reaction [Lovastatin results in increased cleavage of BCAR1 protein] (PMID 16367743)
- Mevalonic Acid inhibits the reaction [Lovastatin results in decreased expression of BCL2 protein] (PMID 11178870)
- Mevalonic Acid inhibits the reaction [Lovastatin results in decreased expression of BCL2L1 protein] (PMID 11178870)
- Mevalonic Acid inhibits the reaction [Atorvastatin results in decreased expression of and results in increased cleavage of BID protein] (PMID 18339080)
- Mevalonic Acid inhibits the reaction [Simvastatin results in increased expression of BMP2 mRNA] (PMID 18628692)
- Mevalonic Acid inhibits the reaction [Simvastatin results in decreased expression of CACNA1C mRNA] (PMID 19791473)
- Mevalonic Acid inhibits the reaction [Simvastatin results in decreased expression of CACNA1C protein] (PMID 19791473)
- Mevalonic Acid inhibits the reaction [Verapamil results in decreased expression of CACNA1C mRNA] (PMID 19791473)
- Mevalonic Acid inhibits the reaction [Verapamil results in decreased expression of CACNA1C protein] (PMID 19791473)
- Mevalonic Acid inhibits the reaction [Simvastatin results in decreased expression of CACNA1H mRNA] (PMID 19791473)
- Mevalonic Acid inhibits the reaction [Simvastatin results in decreased expression of CACNA1H protein] (PMID 19791473)
- Mevalonic Acid inhibits the reaction [Verapamil results in decreased expression of CACNA1H mRNA] (PMID 19791473)
- Mevalonic Acid inhibits the reaction [Verapamil results in decreased expression of CACNA1H protein] (PMID 19791473)
- Mevalonic Acid inhibits the reaction [Atorvastatin results in increased activity of CASP3 protein] (PMID 18339080)
- Mevalonic Acid inhibits the reaction [Lovastatin results in increased activity of and results in increased cleavage of CASP3 protein] (PMID 16367743)
- Mevalonic Acid inhibits the reaction [Simvastatin results in increased activity of CASP3 protein] (PMID 16698853)
- Mevalonic Acid inhibits the reaction [Atorvastatin results in increased activity of CASP9 protein] (PMID 18339080)
- Mevalonic Acid inhibits the reaction [Simvastatin results in decreased expression of CCNA2 protein] (PMID 26577051)
- Mevalonic Acid inhibits the reaction [Simvastatin results in decreased expression of CCNE1 protein] (PMID 26577051)
- Mevalonic Acid inhibits the reaction [Simvastatin results in decreased expression of CDK1 protein] (PMID 26577051)
- Mevalonic Acid inhibits the reaction [Simvastatin results in decreased expression of CDK2 protein] (PMID 26577051)
- Mevalonic Acid inhibits the reaction [Simvastatin results in increased expression of COL2A1 mRNA] (PMID 18628692)
- Mevalonic Acid inhibits the reaction [Simvastatin inhibits the reaction [CTF1 results in increased expression of JAK1 protein]] (PMID 16534557)
- Mevalonic Acid inhibits the reaction [Simvastatin inhibits the reaction [CTF1 results in increased expression of JAK2 protein]] (PMID 16534557)
- Mevalonic Acid inhibits the reaction [Simvastatin inhibits the reaction [CTF1 results in increased expression of NPPA mRNA]] (PMID 16534557)
- Mevalonic Acid inhibits the reaction [Simvastatin inhibits the reaction [CTF1 results in increased expression of STAT1 protein]] (PMID 16534557)
- Mevalonic Acid inhibits the reaction [Simvastatin inhibits the reaction [CTF1 results in increased expression of STAT3 protein]] (PMID 16534557)
- Mevalonic Acid inhibits the reaction [Atorvastatin results in increased activity of DGAT1 protein] (PMID 12056585)
- Mevalonic Acid inhibits the reaction [Simvastatin inhibits the reaction [Acrolein results in increased phosphorylation of EGFR protein]] (PMID 20359552)
- Mevalonic Acid inhibits the reaction [Atorvastatin results in increased expression of FASN mRNA] (PMID 12056585)
- Mevalonic Acid inhibits the reaction [[Cholestyramine Resin co-treated with Lovastatin] results in increased expression of FDPS mRNA] (PMID 3670308)
- Mevalonic Acid inhibits the reaction [Atorvastatin results in increased activity of HMGCR protein] (PMID 12056585)
- Mevalonic Acid inhibits the reaction [Atorvastatin results in increased expression of HMGCR mRNA] (PMID 12056585)
- Mevalonic Acid inhibits the reaction [Clofibrate results in decreased expression of HMGCR mRNA] (PMID 12518023)
- Mevalonic Acid inhibits the reaction [Simvastatin results in increased activity of HMGCR protein] (PMID 12056585)
- Mevalonic Acid inhibits the reaction [Simvastatin results in increased expression of HMGCR mRNA] (PMID 12056585)
- Mevalonic Acid inhibits the reaction [Simvastatin inhibits the reaction [Aldosterone results in increased expression of IL18 mRNA]] (PMID 18660453)
- Mevalonic Acid inhibits the reaction [Simvastatin inhibits the reaction [IL1A results in decreased expression of NOS2 protein]] (PMID 15705589)
- Mevalonic Acid inhibits the reaction [Simvastatin inhibits the reaction [IL1A results in increased abundance of Nitric Oxide]] (PMID 15705589)
- Mevalonic Acid inhibits the reaction [Simvastatin inhibits the reaction [IL1A results in increased localization of RELA protein]] (PMID 15705589)
- Mevalonic Acid inhibits the reaction [Atorvastatin results in increased expression of [ITGA2 protein binds to ITGB1 protein]] (PMID 12500026)
- Mevalonic Acid inhibits the reaction [Pravastatin results in increased expression of [ITGA2 protein binds to ITGB1 protein]] (PMID 12500026)
- Mevalonic Acid inhibits the reaction [Atorvastatin results in increased phosphorylation of MAPK1 protein] (PMID 18339080)
- Mevalonic Acid inhibits the reaction [Lovastatin results in decreased phosphorylation of MAPK1 protein] (PMID 16952276)
- Mevalonic Acid inhibits the reaction [Simvastatin inhibits the reaction [Acrolein results in increased phosphorylation of MAPK1 protein]] (PMID 20359552)
- Mevalonic Acid inhibits the reaction [Atorvastatin results in increased phosphorylation of MAPK3 protein] (PMID 18339080)
- Mevalonic Acid inhibits the reaction [Lovastatin results in decreased phosphorylation of MAPK3 protein] (PMID 16952276)
- Mevalonic Acid inhibits the reaction [Simvastatin inhibits the reaction [Acrolein results in increased phosphorylation of MAPK3 protein]] (PMID 20359552)
- Mevalonic Acid inhibits the reaction [Atorvastatin results in increased expression of MTTP mRNA] (PMID 12056585)
- Mevalonic Acid affects the reaction [Simvastatin results in increased localization of NFE2L2 protein] (PMID 18787804)
- Mevalonic Acid inhibits the reaction [Simvastatin inhibits the reaction [TNF results in decreased expression of NOS2 protein]] (PMID 15705589)
- Mevalonic Acid inhibits the reaction [Atorvastatin inhibits the reaction [TNF protein results in decreased expression of PDK4 protein]] (PMID 22343369)
- Mevalonic Acid inhibits the reaction [Lovastatin results in increased expression of PLAT protein] (PMID 10412747)
- Mevalonic Acid inhibits the reaction [Lovastatin results in increased expression of PPARG mRNA] (PMID 20578043)
- Mevalonic Acid inhibits the reaction [Lovastatin results in increased cleavage of PRKCD protein] (PMID 16367743)
- Mevalonic Acid inhibits the reaction [Simvastatin results in increased expression of RAC1 protein] (PMID 16698853)
- Mevalonic Acid inhibits the reaction [Simvastatin results in decreased expression of RHOA protein] (PMID 16698853)
- Mevalonic Acid inhibits the reaction [Atorvastatin results in increased expression of SREBF2 mRNA] (PMID 12056585)
- Mevalonic Acid inhibits the reaction [Simvastatin results in increased expression of SREBF2 mRNA] (PMID 12056585)
- Mevalonic Acid inhibits the reaction [Simvastatin inhibits the reaction [Acrolein results in increased secretion of TNF protein]] (PMID 20359552)

Effects on cell and tissue processes:
- Mevalonic Acid inhibits the reaction [Atorvastatin results in increased apoptotic process], in Hepatic Stellate Cells (PMID 18339080)
- Mevalonic Acid inhibits the reaction [Lovastatin results in decreased apoptotic process], in Neurons, Cells, Cultured (PMID 19741129)
- Mevalonic Acid inhibits the reaction [Lovastatin results in increased apoptotic process], in Brain, Cells, Cultured (PMID 11178870)
- Mevalonic Acid inhibits the reaction [Lovastatin results in increased apoptotic process], in Ovary, Cell Line, Tumor (PMID 17180086)
- Mevalonic Acid inhibits the reaction [Lovastatin results in decreased calcium-mediated signaling], in Leukocytes, Cells, Cultured (PMID 1827487)
- Mevalonic Acid inhibits the reaction [Lovastatin affects cell cycle], in Thyroid Gland, Cell Line (PMID 10401660)
- Mevalonic Acid inhibits the reaction [Simvastatin results in decreased cell cycle], in Neuroglia, Cell Line, Tumor (PMID 7834630)
- Mevalonic Acid inhibits the reaction [Simvastatin promotes the reaction [Carmustine results in increased cell death]], in Neuroglia, Cell Line, Tumor (PMID 7834630)
- Mevalonic Acid inhibits the reaction [Lovastatin results in decreased cell population proliferation], in Brain, Cells, Cultured (PMID 11178870)
- Mevalonic Acid inhibits the reaction [Lovastatin results in decreased cell population proliferation], in Kidney Tubules, Proximal, Cells, Cultured (PMID 10412747)
- Mevalonic Acid inhibits the reaction [Lovastatin results in decreased cell population proliferation], in Thyroid Gland, Cell Line (PMID 10401660)
- Mevalonic Acid inhibits the reaction [Simvastatin inhibits the reaction [EDN1 protein results in increased cell population proliferation]], in Basilar Artery, Muscle, Smooth, Vascular, Myocytes, Smooth Muscle, Cells, Cultured (PMID 20644009)
- Mevalonic Acid inhibits the reaction [Simvastatin results in decreased cell population proliferation], in Neuroglia, Cell Line, Tumor (PMID 7834630)
- Mevalonic Acid results in decreased cell population proliferation, in Lung, Endothelial Cells, Cells, Cultured (PMID 16698853)
- Mevalonic Acid inhibits the reaction [[Atorvastatin results in increased positive regulation of cell adhesion mediated by integrin] which results in increased collagen binding involved in cell-matrix adhesion], in Aorta, Muscle, Smooth, Vascular, Cells, Cultured (PMID 12500026)
- Mevalonic Acid inhibits the reaction [[Pravastatin results in increased positive regulation of cell adhesion mediated by integrin] which results in increased collagen binding involved in cell-matrix adhesion], in Aorta, Muscle, Smooth, Vascular, Cells, Cultured (PMID 12500026)
- Mevalonic Acid results in decreased isoprenoid biosynthetic process, in Aorta, Muscle, Smooth, Vascular, Cells, Cultured (PMID 12500026)
- Mevalonic Acid inhibits the reaction [Lovastatin results in increased MAPK cascade], in Brain, Cells, Cultured (PMID 16952276)
- Mevalonic Acid inhibits the reaction [Simvastatin results in decreased monoatomic ion transport], in Basilar Artery, Muscle, Smooth, Vascular, Myocytes, Smooth Muscle, Cells, Cultured (PMID 20644009)
- Mevalonic Acid inhibits the reaction [Simvastatin results in increased negative regulation of cell population proliferation], in Arteries, Muscle, Smooth, Vascular, Cells, Cultured (PMID 8216498)
- Mevalonic Acid inhibits the reaction [Lovastatin results in increased oligodendrocyte differentiation], in Oligodendroglia, Stem Cells, Cells, Cultured (PMID 20578043)
- Mevalonic Acid inhibits the reaction [Atorvastatin results in increased positive regulation of cell adhesion mediated by integrin], in Aorta, Muscle, Smooth, Vascular, Cells, Cultured (PMID 12500026)
- Mevalonic Acid inhibits the reaction [Pravastatin results in increased positive regulation of cell adhesion mediated by integrin], in Aorta, Muscle, Smooth, Vascular, Cells, Cultured (PMID 12500026)
- Mevalonic Acid inhibits the reaction [Atorvastatin results in increased positive regulation of smooth muscle cell-matrix adhesion], in Aorta, Muscle, Smooth, Vascular, Cells, Cultured (PMID 12500026)
- Mevalonic Acid inhibits the reaction [Pravastatin results in increased positive regulation of smooth muscle cell-matrix adhesion], in Aorta, Muscle, Smooth, Vascular, Cells, Cultured (PMID 12500026)
- Mevalonic Acid inhibits the reaction [Simvastatin results in decreased regulation of monoatomic ion transmembrane transporter activity], in Basilar Artery, Muscle, Smooth, Vascular, Myocytes, Smooth Muscle, Cells, Cultured (PMID 20644009)
- Mevalonic Acid inhibits the reaction [Simvastatin inhibits the reaction [3-Pyridinecarboxylic acid, 1,4-dihydro-2,6-dimethyl-5-nitro-4-(2-(trifluoromethyl)phenyl)-, Methyl ester results in increased regulation of vascular associated smooth muscle contraction]], in Aorta (PMID 24449418)
- [Ketoconazole results in decreased sterol metabolic process] which results in decreased metabolism of Mevalonic Acid, in Microsomes, Liver (PMID 12617470)
- [[Ketoconazole results in decreased sterol metabolic process] which results in decreased metabolism of Mevalonic Acid] which results in increased abundance of lanosten-3-ol-32-al, in Microsomes, Liver (PMID 12617470)
